Rimonabant
Saimiri sciureus, Comparative Toxicogenomics Database, MeSH D000077285

Effects on cell and tissue processes:
- Rimonabant inhibits the reaction [Cocaine results in increased behavioral response to cocaine] (PMID 26803499)
- Rimonabant inhibits the reaction [[Cocaine results in increased behavioral response to cocaine] promotes the reaction [anandamide results in increased chemosensory behavior]] (PMID 26803499)
- Rimonabant inhibits the reaction [[Cocaine results in increased behavioral response to cocaine] promotes the reaction [N-(4-hydroxyphenyl)arachidonylamide results in increased chemosensory behavior]] (PMID 26803499)
- Rimonabant inhibits the reaction [Dronabinol results in increased behavioral response to nicotine] (PMID 26888056)
- Rimonabant inhibits the reaction [Nicotine results in increased behavioral response to nicotine] (PMID 26888056)
- Rimonabant inhibits the reaction [anandamide results in increased chemosensory behavior] (PMID 26803499)
- Rimonabant inhibits the reaction [[anandamide results in increased chemosensory behavior] promotes the reaction [anandamide results in increased chemosensory behavior]] (PMID 26803499)
- Rimonabant inhibits the reaction [[anandamide results in increased chemosensory behavior] promotes the reaction [N-(4-hydroxyphenyl)arachidonylamide results in increased chemosensory behavior]] (PMID 26803499)
- Rimonabant inhibits the reaction [Dronabinol results in increased chemosensory behavior] (PMID 26803499, 26888056)
- Rimonabant inhibits the reaction [[Dronabinol results in increased chemosensory behavior] promotes the reaction [anandamide results in increased chemosensory behavior]] (PMID 26803499)
- Rimonabant inhibits the reaction [[Dronabinol results in increased chemosensory behavior] promotes the reaction [N-(4-hydroxyphenyl)arachidonylamide results in increased chemosensory behavior]] (PMID 26803499)
- Rimonabant inhibits the reaction [[Dronabinol results in increased chemosensory behavior] which results in increased susceptibility to Dronabinol] (PMID 26888056)
- Rimonabant inhibits the reaction [N-(4-hydroxyphenyl)arachidonylamide results in increased chemosensory behavior] (PMID 26803499)
- Rimonabant inhibits the reaction [Nicotine results in increased chemosensory behavior] (PMID 26888056)
- Rimonabant inhibits the reaction [[Nicotine results in increased chemosensory behavior] which results in increased susceptibility to Dronabinol] (PMID 26888056)
